DCP1B: pathway-derived functional interactions
Reactome functional interaction network. Organism: Homo sapiens.

DCP1B acts on [catalysis] LSM1, LSM2, LSM3, LSM4, LSM5, LSM6, LSM7, PATL1.
DCP1B is functionally linked, without direction, to [same complex] DCP1A, DCP2, DDX6, EDC3, EDC4.